# arsenate reductase (cytochrome c)
EC 1.20.2.1
Class: Oxidoreductases > Acting on phosphorus or arsenic in donors > With a cytochrome as acceptor
Systematic name: arsenite:cytochrome c oxidoreductase
Also called: arsenite oxidase (ambiguous)

Reaction:
- arsenite + H2O + 2 oxidized cytochrome c = arsenate + 2 reduced cytochrome c + 2 H+

Reactions in KEGG:
- Arsenite + H2O + 2 Ferricytochrome c <=> Arsenate ion + 2 Ferrocytochrome c + 2 H+ (R09787)

Substrates:
- arsenite; H2O; oxidized cytochrome c

Products:
- arsenate; reduced cytochrome c; H+

Comment:
- A molybdoprotein containing iron-sulfur clusters. Isolated from alpha-proteobacteria. Unlike EC 1.20.9.1, arsenate reductase (azurin), it does not use azurin as acceptor.

Orthologs:
- arsenite oxidase small subunit (aoxA, K08355)
- arsenite oxidase large subunit (aoxB, K08356)

History:
- EC 1.20.2.1 created 2011

References:
- vanden Hoven RN and Santini JM. Arsenite oxidation by the heterotroph Hydrogenophaga sp. str. NT-14: the arsenite oxidase and its physiological electron acceptor. Biochim Biophys Acta 1656:148-55 (2004) PMID:15178476
- Santini JM et al. The NT-26 cytochrome c552 and its role in arsenite oxidation. Biochim Biophys Acta 1767:189-96 (2007) PMID:17306216
- Branco R et al. Identification of an aox system that requires cytochrome c in the highly arsenic-resistant bacterium Ochrobactrum tritici SCII24. Appl Environ Microbiol 75:5141-7 (2009) PMID:19525272
- Lieutaud A et al. Arsenite oxidase from Ralstonia sp. 22: characterization of the enzyme and its interaction with soluble cytochromes. J Biol Chem 285:20433-41 (2010) PMID:20421652
